2-nitroanthracene
Danio rerio, Comparative Toxicogenomics Database, MeSH C050590

2-nitroanthracene results in increased expression of mRNA:
- cyp1a (PMID 28186253)

2-nitroanthracene results in increased expression of protein:
- cyp1a (PMID 29094189)

Interactions in context:
- 2-nitroanthracene binds to and results in increased activity of AHR1A protein (PMID 28186253)
- 2-nitroanthracene binds to and results in increased activity of AHR1B protein (PMID 28186253)
- 2-nitroanthracene binds to and results in increased activity of AHR2 protein (PMID 28186253)

Effects on cell and tissue processes:
- 2-nitroanthracene affects embryo development, in Embryo, Nonmammalian (PMID 29094189)
- 2-nitroanthracene affects larval development, in Body Regions (PMID 29094189)
- [2-nitroanthracene affects larval development] which affects pericardium development, in Body Regions (PMID 29094189)
- 2-nitroanthracene affects regulation of embryonic development, in Embryo, Nonmammalian (PMID 28186253)
